Curated chemical-gene interactions, Comparative Toxicogenomics Database
Organism: Rattus norvegicus

The compound results in increased expression of protein alternative form:
- Fosb (PMID 18293355)

Compound: delta(9)-tetrahydrocannabinolic acid (MeSH C025351)
